Reaction: Heme <=> Peroxidase
KEGG reaction R00314

## Equation
Heme <=> Peroxidase

## Compounds
* Heme (C00032, C34H32FeN4O4)
* Peroxidase (C05785)

## Pathways
* Porphyrin metabolism (map00860)
